Deleted in malignant brain tumors 1 protein (gene DMBT1, UniProt Q9UGM3, HMDBP07648, locus 10q26.13); also called Glycoprotein 340, Gp-340, Hensin, SAG, Salivary agglutinin, Surfactant pulmonary-associated D-binding protein

Organism: Homo sapiens
Location: Secreted
General function: Involved in scavenger receptor activity
Specific function: May be considered as a candidate tumor suppressor gene for brain, lung, esophageal, gastric, and colorectal cancers. May play roles in mucosal defense system, cellular immune defense and epithelial differentiation. May play a role as an opsonin receptor for SFTPD and SPAR in macrophage tissues throughout the body, including epithelial cells lining the gastrointestinal tract. May play a role in liver regeneration. May be an important factor in fate decision and differentiation of transit-amplifying ductular (oval) cells within the hepatic lineage. Required for terminal differentiation of columnar epithelial cells during early embryogenesis. May function as a binding protein in saliva for the regulation of taste sensation. Binds to HIV-1 envelope protein and has been shown to both inhibit and facilitate viral transmission. Displays a broad calcium-dependent binding spectrum against both Gram-positive and Gram-negative bacteria, suggesting a role in defense against bacterial pathogens. Binds to a range of poly- sulfated and poly-phosphorylated ligands which may explain its broad bacterial-binding specificity. Inhibits cytoinvasion of S.enterica. Associates with the actin cytoskeleton and is involved in its remodeling during regulated exocytosis. Interacts with pancreatic zymogens in a pH-dependent manner and may act as a Golgi cargo receptor in the regulated secretory pathway of the pancreatic acinar cell
Domains: CUB; (PF00431), SRCR; (PF00530), Zona_pellucida (PF00100)

Associated metabolites
Calcium

Gene Ontology
Component: cell part; membrane
Function: scavenger receptor activity; transmembrane receptor activity; receptor activity; signal transducer activity; molecular transducer activity

References
PMID 15489334, PMID 15164054, PMID 17974005, PMID 16740002, PMID 9288095, PMID 10485905, PMID 10597221, PMID 10551316, PMID 11751412, PMID 9153228, PMID 10101009, PMID 9888459, PMID 10749143, PMID 11007786, PMID 15355985, PMID 16796526, PMID 17983803, PMID 17548659, PMID 17709527, PMID 18713006, PMID 19189310, PMID 12353266, PMID 12185598